Reaction: a trans-keto-C61-meroacyl-adenylate + 2-carboxyhexacosanoyl-CoA = 2-carboxyl-cerotoyl-pks13 + trans-keto-meroacyl-pks13 + CoA + AMP
Not balanced or not checked.
Compounds:
- a trans-keto-C61-meroacyl-adenylate (MNXM11199; metacycM:CPD1G-408), C70H127N5O9P, charge -1, SMILES CCCCCCCCCCCCCCCCCC(C)C(=O)CCCCCCCCCCCCCCCCC(C)C1CC1CCCCCCCCCCCCCCCCCCC(=O)OP(=O)([O-])OC[C@H]1O[C@@H](N2C=NC3=C(N)N=CN=C32)[C@H](O)[C@@H]1O
- 2-carboxyhexacosanoyl-CoA (MNXM5459; chebi:83578), C48H81N7O19P3S, charge -5, SMILES CCCCCCCCCCCCCCCCCCCCCCCCC(C(=O)[O-])C(=O)SCCNC(=O)CCNC(=O)[C@H](O)C(C)(C)COP(=O)([O-])OP(=O)([O-])OC[C@H]1O[C@@H](N2C=NC3=C2N=CN=C3N)[C@H](O)[C@@H]1OP(=O)([O-])[O-]
- 2-carboxyl-cerotoyl-pks13 (MNXM478731; seedM:cpd21913), C27H50O3*, charge -1, SMILES [*]C(=O)C(CCCCCCCCCCCCCCCCCCCCCCCC)C(=O)[O-]
- trans-keto-meroacyl-pks13 (MNXM683735; seedM:cpd28638)
- CoA (MNXM727276; chebi:57287), C21H32N7O16P3S, charge -4, SMILES CC(C)(COP(=O)([O-])OP(=O)([O-])OC[C@H]1O[C@@H](N2C=NC3=C2N=CN=C3N)[C@H](O)[C@@H]1OP(=O)([O-])[O-])[C@@H](O)C(=O)NCCC(=O)NCCS
- AMP (MNXM728294; chebi:456215), C10H12N5O7P, charge -2, SMILES NC1=NC=NC2=C1N=CN2[C@@H]1O[C@H](COP(=O)([O-])[O-])[C@@H](O)[C@H]1O

The same reaction in each source database:
- ModelSEED: 2-carboxyl-cerotoyl-CoA + CPD1G-408 = CoA + AMP + 2-carboxyl-cerotoyl-pks13 + trans-keto-meroacyl-pks13

Names: trans-keto-meroacyl-AMP transferase; RXN1G-297.c
EC numbers: 2.1.1.-
Source identifiers: ModelSEED rxn26616
MetaNetX MNXR177826
